Reaction: H2O + Trifluoromethionine <-> NH3 + 2-Oxobutyrate + Trifluoromethanethiol (SABIO-RK)

Trichomonas vaginalis: methionine gamma-lyase (EC 4.4.1.11), mgl1 (O15564). Source: Trifluoromethionine, a prodrug designed against methionine gamma-lyase-containing pathogens, has efficacy in vitro and in vivo against Trichomonas vaginalis (PMID 11353620).
  Trifluoromethionine + H2O => Trifluoromethanethiol + NH3 + 2-Oxobutyrate; cofactor Pyridoxal phosphate; rate law Michaelis-Menten; pH 7.5, 37 °C; specific enz. activity 8.333e-06 mol s^-1 g^-1, Km(Trifluoromethionine) 0.00032 ± 0.0006 M